MNXR100410: Glycerophosphodiester phosphodiesterase (Glycerophosphocholine)

Reaction: sn-glycerol 3-phosphocholine + H2O = H(+) + sn-glycerol 3-phosphate + choline
Mass and charge balanced.
EC numbers: 3.1.4.2 (glycerophosphocholine phosphodiesterase); 3.1.4.46 (glycerophosphodiester phosphodiesterase)

The same reaction in each source database:
- BiGG GPDDA1 (Glycerophosphodiester phosphodiesterase (Glycerophosphocholine)): Choline C5H14NO + Glycerol 3-phosphate + H+ = Sn-Glycero-3-phosphocholine + H2O H2O
- BiGG GPDDA1_1 (Glycerophosphodiester phosphodiesterase (Glycerophosphocholine)): Choline C5H14NO + Glycerol 3-phosphate + H+ = Sn-Glycero-3-phosphocholine + H2O H2O
- BiGG GPDDA1pp (Glycerophosphodiester phosphodiesterase (Glycerophosphocholine)): Choline C5H14NO + Glycerol 3-phosphate + H+ = Sn-Glycero-3-phosphocholine + H2O H2O
- KEGG R01030 (sn-glycero-3-phosphocholine glycerophosphohydrolase): sn-Glycero-3-phosphocholine + H2O <=> Choline + sn-Glycerol 3-phosphate
- MetaCyc 3.1.4.2-RXN: sn-glycero-3-phosphocholine + H2O => sn-glycerol 3-phosphate + choline + H+
- Rhea 16061: sn-glycerol 3-phosphocholine + H2O = sn-glycerol 3-phosphate + choline + H(+)
- SABIO-RK 1318: H2O + sn-Glycero-3-phosphocholine = sn-Glycerol 3-phosphate + Choline
- ModelSEED rxn00758 (sn-Glycero-3-phosphocholine glycerophosphohydrolase; Glycerophosphodiester phosphodiesterase (Glycerophosphocholine); Glycerophosphodiester phosphodiesterase (sn-Glycero-3-phosphocholine); R01030; R_sn_Glycero_3_phosphocholine_glycerophosphohydrolase; glycerolphosphorylcholine phosphodiesterase; glycerophosphinicocholine diesterase; glycerophosphocholine phosphodiesterase; glycerophosphohydrolase; glycerylphosphorylcholinediesterase; sn-glycero-3-phosphocholine glycerophosphohydrolase; sn-glycero-3-phosphorylcholine diesterase): H2O + Glycerophosphocholine = H+ + Glycerol-3-phosphate + Choline
- ModelSEED rxn29958 (Glycerophosphodiester phosphodiesterase (Glycerophosphocholine); GPDDA1pp; Glycerophosphodiester phosphodiesterase (sn-Glycero-3-phosphocholine); R_sn_Glycero_3_phosphocholine_glycerophosphohydrolase; glycerolphosphorylcholine phosphodiesterase; glycerophosphinicocholine diesterase; glycerophosphocholine phosphodiesterase; glycerophosphohydrolase; glycerylphosphorylcholinediesterase; sn-Glycero-3-phosphocholine glycerophosphohydrolase; sn-glycero-3-phosphocholine glycerophosphohydrolase; sn-glycero-3-phosphorylcholine diesterase): H2O + Glycerophosphocholine = H+ + Glycerol-3-phosphate + Choline
- ModelSEED rxn31410 (R_sn_Glycero_3_phosphocholine_glycerophosphohydrolase; Glycerophosphodiester phosphodiesterase (Glycerophosphocholine); Glycerophosphodiester phosphodiesterase (sn-Glycero-3-phosphocholine); R_R01030_p; glycerolphosphorylcholine phosphodiesterase; glycerophosphinicocholine diesterase; glycerophosphocholine phosphodiesterase; glycerophosphohydrolase; glycerylphosphorylcholinediesterase; sn-Glycero-3-phosphocholine glycerophosphohydrolase; sn-glycero-3-phosphocholine glycerophosphohydrolase; sn-glycero-3-phosphorylcholine diesterase): H2O + Glycerophosphocholine = H+ + Glycerol-3-phosphate + Choline
- ModelSEED rxn33398 (sn-Glycero-3-phosphocholine glycerophosphohydrolase; Glycerophosphodiester phosphodiesterase (Glycerophosphocholine); Glycerophosphodiester phosphodiesterase (sn-Glycero-3-phosphocholine); R_sn_Glycero_3_phosphocholine_glycerophosphohydrolase; glycerolphosphorylcholine phosphodiesterase; glycerophosphinicocholine diesterase; glycerophosphocholine phosphodiesterase; glycerophosphohydrolase; glycerylphosphorylcholinediesterase; rxn624_v; sn-glycero-3-phosphocholine glycerophosphohydrolase; sn-glycero-3-phosphorylcholine diesterase): H2O + Glycerophosphocholine = H+ + Glycerol-3-phosphate + Choline
- VMH GPDDA1: Water + sn-Glycero-3-phosphocholine => h + Choline + Glycerol 3-phosphate
